Targeting Ceramides and Adiponectin Receptors in the Islet of Langerhans for Treating Diabetes
Targeting Ceramides and Adiponectin Receptors in the Islet of Langerhans for Treating Diabetes. Wen-hong Li. Molecules. 2022 Sep;27(18):6117. PMC9502927, F3

Modes of action of ceramides causing insulin resistance and apoptosis. Ceramides may cause insulin resistance through direct inhibition of the insulin signaling pathway. Elevated C16:0-ceramide is believed to be particularly harmful in causing mitochondrial dysfunction, while elevated C18:0-ceramide has been shown to be a major player in insulin resistance in skeletal muscle. See the main text for details.
